Cefuroxime axetil
KEGG compound C08107
Also called: Cefuroxime 1-acetoxyethyl ester

Properties:
- Formula: C20H22N4O10S
- Exact mass: 510.1057
- Mol weight: 510.48

Classification:
- Prodrugs [br08324.html]

Comment:
- Same as: D00914

Cross-references:
- CAS: 64544-07-6
- PubChem: 10307
- ChEBI: 3516
- J-GLOBAL: J111.110H
